MNXR165832: aldehyde oxidase

Reaction: an aldehyde + O2 + H2O = H2O2 + a carboxylate
Not balanced or not checked.
EC numbers: 1.2.3.1 (aldehyde oxidase)

The same reaction in each source database:
- Rhea 16829: an aldehyde + O2 + H2O = a carboxylate + H2O2 + H(+)
